Capuani2015 - Human Core Catabolic Network (BioModels MODEL1506170000): Tyr, Phe, Trp Biosynthesis
Organism: Homo sapiens
1 reaction.

1. Production of Tyrosine from Phenylalanine (which is essential and must be intaken
   L-Phenylalanine + NADH + O2 + H+ => L-Tyrosine + NAD+ + H2O  (model)